Pathway figure: Regulation of B-cell entry into the cell cycle
Paper: Regulation of B-cell entry into the cell cycle. Sabrina Richards, et al. Immunol Rev. ;224:183-200. PMC2728081, F2
Text mining of the figure suggests these Homo sapiens genes: PI3, BCR, SYK, LYN

Caption: Ag triggering of the BCR initiates activation of PTKs Syk and Lyn. Syk activates the PI3K pathway, responsible for catalyzing the formation of PIP3. Bam32 and p47phox are recruited to the cell surface when the SHOP phosphatase converts PIP3 to PI(3,4)P2. Lyn phosphorylates Y139 on Bam32, a key step in Bam32's ability to modulate downstream pathways. Bam32 and the NADPH oxidase compete not only for access to a limited pool of inositol lipids but also for a limited pool of the small GTPase Rac. Retardation of Bam32 KOI B-cell entry into the cell cycle may be due in part to enhanced BCR-induced superoxide generation.
